Variant: ACVR2B mutation
KEGG variant 93v1, Homo sapiens
Type: Loss of function
Gene: ACVR2B  activin receptor type-2B precursor

## Variations
  mutations; OmimVar: 602730

## Networks
  TGFB signaling (nt06507)

## Diseases
  Heterotaxy (H00632)

## References
  Kathiriya IS and Srivastava D. Left-right asymmetry and cardiac looping: implications for cardiac development and congenital heart disease. PMID:11376438
